EC 3.1.1.3, triacylglycerol lipase (SABIO-RK enzyme)
Other names: amno N-AP; capalase L; steapsin; triacetinase; Takedo 1969-4-9; Meito MY 30; Tweenesterase; GA 56; triacylglycerol acylhydrolase; lipase (ambiguous); butyrinase; tributyrinase; Tween hydrolase; tributyrin esterase; Tweenase; triglyceride hydrolase; triolein hydrolase; tween-hydrolyzing esterase; amano CE; cacordase; triglyceridase; triacylglycerol ester hydrolase; amano P; amano AP; PPL; glycerol-ester hydrolase; GEH; meito Sangyo OF lipase; hepatic lipase; lipazin; post-heparin plasma protamine-resistant lipase; salt-resistant post-heparin lipase; heparin releasable hepatic lipase; amano CES; amano B; tributyrase; triglyceride lipase; liver lipase; hepatic monoacylglycerol acyltransferase
Class: Hydrolases > Acting on ester bonds > Carboxylic ester hydrolases

Reactions measured:
- H2O + Triacylglycerol <-> Carboxylate + Diacylglycerol
- H2O + Triacylglycerol <-> 1,2-Diacyl-sn-glycerol + Fatty acid
- H2O + 1,2-Diacyl-sn-glycerol <-> Fatty acid + Acylglycerol
- H2O + 1,2-Diacyl-sn-glycerol <-> Fatty acid + 2-Acylglycerol
- H2O + Diacylglycerol <-> Carboxylate + Acylglycerol
- H2O + p-Nitrophenyl acetate <-> Acetate + p-Nitrophenol
- H2O + 1-Monocaprylin <-> Glycerol + Octanoate
- H2O + 1-Monobutyrin <-> Glycerol + Butanoate
- H2O + Cholesteryl oleate <-> Cholesterol + Oleate
- H2O + 1-Monoacetin <-> Acetate + Glycerol
- H2O + Trioleoylglycerol <-> Oleate + sn-1,2-Dioleoylglycerol
- H2O + Flutamide <-> Isobutanoate + 4-Nitro-3-trifluoromethyl-phenylamine
- H2O + 2-Acetamidofluorene <-> Acetate + 2-Aminofluorene
- H2O + (S)-3-Butanoyl-1,2-O-isopropylidene-sn-glycerol <-> Butanoate + (S)-1,2-O-Isopropylidene-sn-glycerol
- H2O + (R)-3-Butanoyl-1,2-O-isopropylidene-sn-glycerol <-> Butanoate + (R)-1,2-O-Isopropylidene-sn-glycerol
- H2O + Phenacetin <-> Acetate + p-Phenetidine
- H2O + Rifampicin <-> Acetate + 25-Deacetylrifampicin
- H2O + p-Nitrophenyl palmitate <-> Palmitate + p-Nitrophenol
- H2O + Butyl laurate <-> Dodecanoate + 1-Butanol
- H2O + p-Nitrophenyl butyrate <-> Butanoate + p-Nitrophenol
- H2O + 1,2-Dioleoyl-3-pyrenedecanol-rac-glycerol <-> sn-1,2-Dioleoylglycerol + 10-Pyren-1-yldecanoic acid